ergothioneine biosynthesis I (bacteria) (MetaCyc pathway; reactions matched in BKMS-react)

- glutamate-cysteine ligase (EC 6.3.2.2) [Homo sapiens GCLC; Mus musculus Gclc; Saccharomyces cerevisiae S288C GSH1; Escherichia coli K-12 ybdK, gshA; Arabidopsis thaliana GSH1]: ATP + L-glutamate + L-cysteine = ADP + phosphate + gamma-L-glutamyl-L-cysteine
   note: natural substrates
   ids: KEGG R00894; MetaCyc GLUTCYSLIG-RXN; SABIO-RK 1217; BRENDA BR112
- L-histidine Nalpha-methyltransferase (EC 2.1.1.44): 3 S-adenosyl-L-methionine + L-histidine = 3 S-adenosyl-L-homocysteine + hercynine
   note: three-step reaction (see R10523+R10524+R04436); natural substrates
   ids: KEGG R01169; MetaCyc RXN-14431; BRENDA BR50754
-  (EC SPONTANEOUS); hercynylcysteine S-oxide lyase (EC 4.4.1.36): 2-(hydroxysulfanyl)hercynine + reduced acceptor = ergothioneine + acceptor + H2O
   note: natural substrates, generic
   ids: MetaCyc RXN-18089; BRENDA BR52226
- no enzyme assigned: ergothioneine (thione form) = ergothioneine
   note: natural substrates
   ids: MetaCyc RXN-15804
- gamma-glutamyl hercynylcysteine S-oxide synthase (EC 1.14.99.50); hercynylcysteine S-oxide synthase (EC 1.14.99.51): hercynine + gamma-L-glutamyl-L-cysteine + O2 = gamma-L-glutamyl-S-(hercyn-2-yl)-L-cysteine S-oxide + H2O
   note: natural substrates
   ids: MetaCyc RXN-14430; SABIO-RK 15546; BRENDA BR51393
- gamma-glutamyl hercynylcysteine S-oxide hydrolase (EC 3.5.1.118): gamma-L-glutamyl-S-(hercyn-2-yl)-L-cysteine S-oxide + H2O = S-(hercyn-2-yl)-L-cysteine S-oxide + L-glutamate
   note: natural substrates
   ids: MetaCyc RXN-14429; BRENDA BR51309
- hercynylcysteine S-oxide lyase (EC 4.4.1.36); no enzyme assigned: S-(hercyn-2-yl)-L-cysteine S-oxide + H2O = 2-(hydroxysulfanyl)hercynine + pyruvate + NH3
   note: natural substrates
   ids: MetaCyc RXN-18088; BRENDA BR52225
Gene names in square brackets are Swiss-Prot proteins with that EC number.